Gene list: JENSEN_NONE/BGH-ATAF_UP
Species: Arabidopsis thaliana
Database: PlantGSEA
Description: Up-regulated by NONE vs BGH ataf (Table 2 PubmedID:18694460)
Collection: Literature

Genes (257):
AAO3, AAT, AAT1, ABCG34, ABCG40, ABCI20, ACBP1, ADT6, AGK2, AK-LYS1, ANT1, APG8A, APR1, APR3, ARFA1E, ASN1, ASP3, AT1G02470, AT1G03220, AT1G03250, AT1G03495, AT1G10580, AT1G12290, AT1G15790, AT1G16220,
AT1G25390, AT1G26410, AT1G30960, AT1G43000, AT1G49050, AT1G51850, AT1G53100, AT1G61460, AT1G62420, AT1G63220, AT1G66620, AT1G67520, AT1G72060, AT1G74440, AT1G77670, AT2G15880, AT2G22660, AT2G25520, AT2G26190, AT2G38870, AT2G41730, AT2G43580, AT3G02340, AT3G02770, AT3G03870,
AT3G09480, AT3G12510, AT3G14280, AT3G16330, AT3G26470, AT3G28510, AT3G28540, AT3G44830, AT3G48140, AT3G49340, AT3G50140, AT3G50210, AT3G51090, AT3G51620, AT3G57360, AT3G60180, AT4G01610, AT4G02940, AT4G07820, AT4G11300, AT4G13030, AT4G13820, AT4G14230, AT4G15940, AT4G16960,
AT4G17260, AT4G18250, AT4G19400, AT4G24340, AT4G24350, AT4G24830, AT4G26060, AT4G30640, AT4G33540, AT4G34480, AT4G38710, AT5G02430, AT5G02590, AT5G03490, AT5G05320, AT5G07340, AT5G09290, AT5G10740, AT5G10830, AT5G11000, AT5G16450, AT5G16880, AT5G17280, AT5G18780, AT5G19440,
AT5G26731, AT5G27760, AT5G27920, AT5G37540, AT5G38650, AT5G40460, AT5G40690, AT5G46295, AT5G46500, AT5G46560, AT5G49760, AT5G52740, AT5G53650, AT5G57290, AT5G59680, AT5G60280, AT5G60590, AT5G65660, AT5G66250, ATG12A, ATSK12, BGLU11, BT4, CAD5, CALS1,
CAM8, CAM9, CBSX5, CCOAMT, CCR4, CKA2, CLH1, CLT3, COX17, CRK16, CRK23, CRK38, CRK4, CRT3, CSY3, CuAO1, cwINV6, CYP71B3, CYP79B2, CYP81K1, DAR5, DIN11, ECT9, EDA9, EIF2 ALPHA,
emb2170, EXT3, FAH1, FD3, FQR1, FUT4, FZF, G6PD2, GBF6, GLR1.4, GR1, GRXC1, GSH2, GSTU13, GTR2, GUS1, HB23, HDA05, HO3, HO4, HSP60, IMD2, IWS1, KUP6, LCV2,
LPPepsilon1, LSP1, LUP5, LYM2, MAP2A, MLO2, MTO1, MYB4R1, NAC032, NAC036, NAC046, NAK, NIT4, NodGS, OASA2, OMR1, OPR2, OS9, PAO2, PAP17, PBL1, PHOS34, PHT1;4, PMEPCRA, PRA1.F4,
PSD1, PSS1, PTR6, PUM5, PUMP1, RABA4B, RCD1, RFNR1, RGLG4, RGXT2, RHD2, RHF2A, RING1, RLP13, RLP20, RLP34, RLP37, RLP39, RLP41, RPL18AA, RSR4, SAP7, SDR4, SEC5B, SERAT2;1,
SERAT2;2, SIR, SKIP3, SOBIR1, SPX2, SQE6, SRF2, ST2B, STP1, SULTR4;1, SWEET17, TAF6B, TAP46, TBL38, TCP20, TDT, TEJ, TIM17-1, TRA2, TSBtype2, TTA1, TTA2, Tudor2, UDG4, UGT71C3,
UGT73B4, UGT84A3, UMAMIT37, WAK2, XBAT31, YSL3, ZIFL1
